Sulfur metabolism (PW000922, pae00920)

Organism: Pseudomonas aeruginosa PAO1
Source: PAMDB

Reactions of these enzymes among the pathway's metabolites:
1. Adenosine triphosphate + Water + Sulfate => Adenosine diphosphate + Phosphate + Hydrogen ion + Sulfate + ADP; enzyme: Sulfate transport system permease protein cysW (cysW), Sulfate-binding protein (sbp), Sulfate/thiosulfate import ATP-binding protein cysA (cysA)
2. Sulfide + Water + 3 NADP => Sulfite + 3 NADPH; enzyme: Sulfite reductase [NADPH] hemoprotein beta-component (cysI)
3. Sulfite + 3 NADPH + 5 Hydrogen ion => 3 Water + NADP + Hydrogen sulfide; enzyme: Sulfite reductase [NADPH] hemoprotein beta-component (cysI)
4. Cyanide + Thiosulfate => Thiocyanate + Sulfite + Hydrogen ion; enzyme: Thiosulfate sulfurtransferase glpE (glpE)

Proteins:
3'(2'),5'-bisphosphate nucleotidase cysQ (cysQ, PA5175); Adenylyl-sulfate kinase (cysC, PA1393); Aliphatic sulfonates import ATP-binding protein SsuB (ssuB, PA3442); Alkanesulfonate monooxygenase (ssuD, PA3444); Alpha-ketoglutarate-dependent taurine dioxygenase (tauD, PA3935); Cysteine synthase A (cysK, PA2709); Cysteine synthase B (cysM, PA0932); Phosphoadenosine phosphosulfate reductase (cysH, PA1756); Putative aliphatic sulfonates transport permease protein ssuC (ssuC, PA3443); Serine acetyltransferase (cysE, PA3816); Sulfate adenylyltransferase subunit 1 (cysN, PA4442); Sulfate adenylyltransferase subunit 2 (cysD, PA4443); Sulfate transport system permease protein cysW (cysW, PA0281); Sulfate-binding protein (sbp, PA0283); Sulfate/thiosulfate import ATP-binding protein cysA (cysA, PA0280); Sulfite reductase [NADPH] hemoprotein beta-component (cysI, PA1838); Taurine import ATP-binding protein TauB (tauB, PA3937); Taurine transport system permease protein tauC (tauC, PA3936); Taurine-binding periplasmic protein (tauA, PA3938); Thiosulfate sulfurtransferase glpE (glpE, PA0589); Thiosulfate-binding protein (cysP, PA1493)

Metabolites:
2-Aminoacrylic acid; ADP; Acetic acid; Acetyl-CoA; Adenosine 3',5'-diphosphate; Adenosine monophosphate; Adenosine phosphosulfate; Adenosine triphosphate; Aldehyde; Alkanesulfonate; Aminoacetaldehyde; Ammonia; Ammonium; Carbon dioxide; Coenzyme A; Cyanide; FAD; FMNH; FMNH2; Flavin Mononucleotide; Hydrogen ion; Hydrogen sulfide; L-Cystathionine; L-Cysteine; L-Homocysteine; L-Homoserine; L-Serine; Magnesium; Menaquinol 6; Menaquinone; NADP; NADPH; O-Acetylserine; Oxoglutaric acid; Oxygen; Phosphate; Phosphoadenosine phosphosulfate; Pyridoxal 5'-phosphate; Pyrophosphate; Pyruvic acid; Siroheme; Succinic acid; Succinyl-CoA; Sulfate; Sulfide; Sulfite; Taurine; Thiocyanate; Thioredoxin; Thiosulfate; Water; alpha-Ketoglutarate